acetylthiocholine iodide
Sus scrofa, Comparative Toxicogenomics Database, MeSH C543539

Interactions in context:
- ACHE protein results in increased metabolism of acetylthiocholine iodide (PMID 22230262)
